TT8 regulon
Arabidopsis thaliana, ATRM (Arabidopsis Transcriptional Regulatory Map)

Regulator gene: AT4G09820, basic helix-loop-helix (bHLH) DNA-binding superfamily protein

Activated targets (8):
- BAN (AT1G61720), NAD(P)-binding Rossmann-fold superfamily protein: PMID 16709193, 16167896, 15255866
- MYBL2 (AT1G71030), MYB-like 2: PMID 19136646, 19401413
- GL2 (AT1G79840), HD-ZIP IV family of homeobox-leucine zipper protein with lipid-binding START domain-containing protein: PMID 19136646, 19401413
- MES6 (AT2G23550), methyl esterase 6: PMID 19136646, 19401413
- ABE4 (AT2G23580), methyl esterase 4: PMID 19136646, 19401413
- TTG2 (AT2G37260), WRKY family transcription factor family protein: PMID 17766401
- TT8 (AT4G09820), basic helix-loop-helix (bHLH) DNA-binding superfamily protein: PMID 18532978, 18532977, 17098849, 11549766, 11041882, 17425717
- DFR (AT5G42800), dihydroflavonol 4-reductase: PMID 18532978, 18532977, 17098849, 11549766, 11041882, 17425717
